Organism: Homo sapiens
Source: HTRIdb
Content: experimentally verified transcription factor binding to human genes, grouped by technique and paper

Chromatin Immunoprecipitation, PMID 14764452 (1):
- EPHB4 (EPH receptor B4)

Transcription factor: HOXA9 (homeobox A9)
